gamma-Linolenic Acid
Salmo salar, Comparative Toxicogenomics Database, MeSH D017965

Effects on cell and tissue processes:
- [Dichlorodiphenyl Dichloroethylene affects lipid metabolic process] which results in increased abundance of gamma-Linolenic Acid, in Hepatocytes, Cells, Cultured (PMID 29148584)
